Text mining of the figure suggests these Homo sapiens genes: FABP1, FABP4, FABP5, CAMKK2, SOX2, GLS2, PC, LDHA, SOX4, ASNS, CPT1A, SRC, VEGFC, TWIST2, FASN, SCD5, ACSS2, ACOT12, WNT3A, SMAD2, SPARC
Text mining of the figure suggests these Mus musculus genes: Fabp1, Fabp4, Fabp5, Camkk2, Sox2, Gls2, pc, Myc, Ldha, Sox4, Asns, Cpt1a, Src, mct1, ac, Twist2, Fasn, Scd1, Acss2, Acot12, Wnt3a, Smad2, Sparc

Caption: Multiple nutrients and metabolites facilitate the invasiveness and migratory abilities of cancer cells (part a) and their survival in the circulation (part b). Differential availability of nutrients and metabolites in the circulation of healthy individuals, patients with non-metastatic cancer (primary tumour) or patients with metastatic cancer have been reported. In the circulation, increased pyruvate levels have been observed in patients with non-metastatic versus metastatic breast cancer (BCa) and for patients with multiple types of cancer compared with healthy individuals. Increased lactate levels have been observed in patients with metastatic colorectal cancer (CRC). Low glutamine and high glutamate levels have been observed in patients with oesophageal squamous cell carcinoma (ESCC). Enhanced lipid levels have been observed in patients with colorectal and breast cancer, but not patients with oral cancer (part c). Fatty acid metabolism is depicted in light indigo. Lactate and pyruvate metabolism are depicted in green. Glutamine metabolism is depicted in dark indigo. Acetate metabolism is depicted in indigo. Asparagine metabolism is depicted in orange. Proteins whose function is regulated by metabolism pathways are shown in light blue. Enzymes depicted in box shape and membrane transporters not coloured in beige have been discussed as targets in the main text. Dashed lines indicate regulatory events. Multiple metabolic reactions are summarized for clarity reasons. Ac, acetylation; ACAT, acetyl-coenzyme A acetyltransferases; ACOT12, acyl-CoA thioesterase 12; ACSS2, acyl-coenzyme A synthetase short-chain family member 2; AMPK, adenosine monophosphate-activated protein kinase; αKG, α-ketoglutarate; ASNS, asparagine synthetase (glutamine-hydrolysing); CAMKK2, calcium/calmodulin-dependent protein kinase kinase 2; c-MYC, MYC proto-oncogene; CoA, coenzyme A; CPT1A, carnitine palmitoyltransferase 1; CTSB, cathepsin B; EMT, epithelial to mesenchymal transition; ER, endoplasmic reticulum; FABP1, fatty acid-binding protein 1; FASN, fatty acid synthase; GDH, glutamate dehydrogenase; GLS1, glutaminase 1; GSH, glutathione; HDAC, histone deacetylases; Her2, Erb-B2 receptor tyrosine kinase 2; HIF2α, hypoxia-inducible factor 2α; LDHA, lactate dehydrogenase A; MCT1, monocarboxylate transporter 1; miR-21, microRNA 21; MMA, methylmalonic acid; MT1-MMP, membrane type 1 matrix metalloproteinase; mTOR, mammalian target of rapamycin; NADPH, nicotinamide adenine dinucleotide phosphate; NF-κb, nuclear factor κ-light-chain-enhancer of activated B cells; P, phosphorylation; PC, pyruvate carboxylase; PDH, pyruvate dehydrogenase; PPP, pentose phosphate pathway; ROS, reactive oxygen species; SCD1, stearoyl-CoA desaturase 1; Smad2, mothers against decapentaplegic homologue 2; Sox2, SRY (sex determining region Y)-box 2; SPARC, secreted protein acidic and cysteine rich; TCA, tricarboxylic acid; TWIST2, twist family BHLH transcription factor 2; VEGF, vascular endothelial growth factor; Wnt-3a, wingless-type MMTV integration site family, member 3A; xCT, solute carrier family 7 member 11.
Paper: The metabolism of cancer cells during metastasis. Gabriele Bergers, et al. Nat Rev Cancer. ;21(3):162-180. PMC8733955, F2
Pathway figure: Metabolism of invading and circulating (detached) cancer cells
